Polyol pathway
Equus caballus pathway, WikiPathways WP1218
This pathway was inferred from Homo sapiens pathway WP690(r29659)] with a 75% conversion rate.
Classified as: polyol pathway

When glucose is unused, it is metabolized via the polyol pathway. This pathway consists of two main enzymatic steps. First, glucose is reduced to sorbitol by aldose reductase. In this step, NADPH is oxidized to NADP+. The next step is the oxidation of sorbitol to D-fructose by sorbitol dehydrogenase.
Fructose can then be phosphorylated by fructokinase and subsequently be metabolized via dihydroxyacetone phosphate or glyceraldehyde to D-glyceraldehyde 3-phosphate, which can be used as a substrate in the process of glycolysis.
The sorbitol pathway plays a role in diabetic renal complications because aldose reductase metabolizes the excess of glucose to toxic metabolites that induce hyperfiltration and glomerular dysfunction.

Interactions (the order is not curated; it follows the arrows of the diagram):
1. D-Glucose leads to Sorbitol (promoted by ALR2)
2. D-Glucose leads to glycolysis (dashed line)
3. Sorbitol leads to D-Fructose (promoted by XP_001918240.1 (SORD))
4. D-Fructose leads to Fructose 1-phosphate (promoted by XP_001502594.1 (KHK))
5. Fructose 1-phosphate leads to Dihydroxyacetone phosphate
6. Fructose 1-phosphate leads to Glyceraldehyde (promoted by XP_001504061.1 (ALDOB))
7. Dihydroxyacetone phosphate leads to D-Glyceraldehyde 3-phosphate
8. D-Glyceraldehyde 3-phosphate leads to glycolysis (dashed line)
9. Glyceraldehyde leads to D-Glyceraldehyde 3-phosphate

Genes and proteins (3): KHK, ALDOB, SORD

Metabolites: Sorbitol (HMDB0000247), D-Glucose (HMDB0000122), D-Fructose (HMDB0000660), Dihydroxyacetone phosphate (HMDB0001473), Glyceraldehyde (HMDB0001051), Fructose 1-phosphate (HMDB0001076), D-Glyceraldehyde 3-phosphate (HMDB0001112)

References:
- Dunlop M (2000) Aldose reductase and the role of the polyol pathway in diabetic nephropathy. Kidney Int Suppl. PMID 10997684
- Tolan DR (1995) Molecular basis of hereditary fructose intolerance: mutations and polymorphisms in the human aldolase B gene. Hum Mutat. PMID 8535439
- Brownlee M (2001) Biochemistry and molecular cell biology of diabetic complications. Nature. PMID 11742414